Exo1 (MGI:MGI:1349427)
GO-CAM causal activity model. Organism: Mus musculus.

Annotated activities:
- Exo1 has 5'-3' exonuclease activity [PMID 10497278]
- Exo1 has chromatin binding [PMID 14716311]
- Exo1 acts causally upstream of or within nucleobase-containing compound metabolic process [PMID 10497278]
- Exo1 acts causally upstream of or within somatic hypermutation of immunoglobulin genes [PMID 14716311]
- Exo1 acts causally upstream of or within isotype switching [PMID 14716311]
- Exo1 acts causally upstream of or within humoral immune response mediated by circulating immunoglobulin [PMID 14716311]